GLG1: pathway-derived functional interactions
Reactome functional interaction network. Organism: Homo sapiens.

GLG1 is functionally linked, without direction, to [same complex, shared input] SELE.